Endoplasmic reticulum mannosyl-oligosaccharide 1,2-alpha-mannosidase (gene MAN1B1, UniProt Q9UKM7, HMDBP00869, locus 9q34); also called ER alpha-1,2-mannosidase, ER mannosidase 1, ERMan1, Man9GlcNAc2-specific-processing alpha-mannosidase, Mannosidase alpha class 1B member 1

Organism: Homo sapiens
EC: 3.2.1.113
Location: Endoplasmic reticulum membrane; Single-pass type II membrane protein
General function: Involved in mannosyl-oligosaccharide 1,2-alpha-mannosidase activity
Specific function: Involved in glycoprotein quality control targeting of misfolded glycoproteins for degradation. It primarily trims a single alpha-1,2-linked mannose residue from Man(9)GlcNAc(2) to produce Man(8)GlcNAc(2), but at high enzyme concentrations, as found in the ER quality control compartment (ERQC), it further trims the carbohydrates to Man(5-6)GlcNAc(2).
Domains: Glyco_hydro_47 (PF01532)

Reactions
reaction R05982 (experimental data)
reaction R06722 (experimental data)

Associated metabolites
Calcium; D-Mannose (PMID 17139284, 17016423, 10592235); Water; 1-Deoxynojirimycin (PMID 10592235)

Pathways
N-Glycan biosynthesis (map00510); protein glycosylation; Protein processing in endoplasmic reticulum (map04141)

Gene Ontology
Biological process: post-translational protein modification; protein N-linked glycosylation via asparagine; oligosaccharide metabolic process; ER-associated protein catabolic process; protein folding
Cellular component: endoplasmic reticulum quality control compartment; integral to membrane; endoplasmic reticulum membrane
Component: membrane; cell part
Function: cation binding; hydrolase activity, acting on glycosyl bonds; ion binding; metal ion binding; binding; catalytic activity; hydrolase activity; calcium ion binding; hydrolase activity, hydrolyzing o-glycosyl compounds; mannosidase activity; mannosyl-oligosaccharide mannosidase activity; mannosyl-oligosaccharide 1,2-alpha-mannosidase activity
Molecular function: mannosyl-oligosaccharide 1,2-alpha-mannosidase activity; calcium ion binding

References
PMID 15489334, PMID 15164053, PMID 12975309, PMID 10521544, PMID 10409699, PMID 12090241, PMID 18003979, PMID 10995765, PMID 15713668